decreased, Intellectual Quotient leads to increased, socio-economic burden
Key event relationship 2867, AOP-Wiki
Upstream event: decreased, Intellectual Quotient
Downstream event: increased, socio-economic burden

Part of:
- Co-activation of IP3R and RyR leads to reduced IQ and increased socio-economic burden through non-cholinergic mechanisms (AOP 490)